Reaction: Methylumbelliferol + beta-cellobiose = Methylumbelliferyl-beta-cellobioside + H2O
Not balanced or not checked.
Compounds:
- Methylumbelliferol (MNXM168357; sabiorkM:25633)
- beta-cellobiose (MNXM726890; chebi:36217), C12H22O11, charge 0, SMILES OC[C@H]1O[C@@H](O[C@H]2[C@H](O)[C@@H](O)[C@H](O)O[C@@H]2CO)[C@H](O)[C@@H](O)[C@@H]1O
- Methylumbelliferyl-beta-cellobioside (MNXM168358; sabiorkM:25603)
- H2O (WATER; mnx:WATER), H2O, charge 0, SMILES [H]O[H]

The same reaction in each source database:
- SABIO-RK: H2O + Methylumbelliferyl-beta-cellobioside = beta-Cellobiose + Methylumbelliferol

Names: endo-1,4-beta-xylanase
EC numbers: 3.2.1.8 (endo-1,4-beta-xylanase)
Source identifiers: SABIO-RK 10670
MetaNetX MNXR129935
